Pathway figure: DHODH-mediated mitochondrial redox homeostasis: a novel ferroptosis regulator and promising therapeutic target
Paper: DHODH-mediated mitochondrial redox homeostasis: a novel ferroptosis regulator and promising therapeutic target. Jinghao Cao, et al. Redox Biol. 2025 Sep;85(NA). PMC12314334, F1
Automatic matches of the figure's words to Homo sapiens gene names (unchecked): STEAP3, SLC38A1, GLS, DHODH, GSS, NCOA4, GPX4, HEY

Caption: The molecular mechanisms underlying ferroptosis and their interplay with cellular antioxidant defense systemsFerroptosis is fundamentally characterized by iron-dependent lipid peroxidation, which constitutes the core biochemical feature of this regulated cell death modality. The principal mechanisms driving ferroptosis involve the accumulation of redox-active iron and subsequent peroxidation of PUFAs in cellular membranes. This peroxidation cascade is initiated and propagated through various oxidative stress stimuli that overwhelm cellular antioxidant defenses. Multiple evolutionarily conserved antioxidant systems have been identified as critical regulators of ferroptosis, including the System Xc-GSH-GPX4 pathway, transsulfuration pathway, mevalonate pathway, FSP1-CoQ10 pathway and DHODH-CoQH2 pathway
